Relations of Homo sapiens EXT1 in KEGG, through Pathway Commons
The pairs below are inferred automatically from reactions and complexes. Any citations are for those, not for the pair itself.

EXT1 catalyses a step that follows the step catalysed by B3GLCT; B4GALT5; ENTPD3; EXTL3 [PMID 7550340, 8782816, 9037597, 9450183, 9473480, 9479495 and 7 more]; GBGT1; GCNT3; GCNT4; GXYLT1; GYS2; LFNG; MGAT5B; OGT; PLOD3; PNPT1; POGLUT1; POMGNT1.
EXT1 catalyses a step that precedes the step catalysed by AK3; B3GLCT; ENTPD3; ENTPD5; EXTL3 [PMID 7550340, 8782816, 9037597, 9473480, 9479495, 9620772 and 5 more]; GBGT1; GCNT3; GCNT4; GXYLT1; LFNG; MGAT5B; OGT; PLOD3; PNPT1; POGLUT1; POMGNT1.